SynGO synapse annotation of Snapin
GO-CAM causal activity model. Organism: Rattus norvegicus.
Rationale: SNAP-25-binding protein enriched in neurons and exclusively located on synaptic vesicle membranes.. Experimental description: Results Fig.2: "**Rat** tissue homogenates (50 μg protein per lane) and solubilized synaptosome preparation (10μg per lane) were immunoblotted with the Snapin antibody. Bands were visualized by ECL. (b) Distribution of Snapin in subcellular fractions of **rat** brain synaptosomes."
Gene products: Snapin

Annotated activities:
1. activity of Snapin [PMID 10195194]
   occurs in: synaptic vesicle (part of brain) [PMID 10195194]